Pathway figure: DL-3-N-Butylphthalide Promotes Cartilage Extracellular Matrix Synthesis and Inhibits Osteoarthritis Development by Regulating FoxO3a
Paper: DL-3-N-Butylphthalide Promotes Cartilage Extracellular Matrix Synthesis and Inhibits Osteoarthritis Development by Regulating FoxO3a. Yaxin Zhang, et al. Oxid Med Cell Longev. 2022;2022:9468040. PMC9329036, F9
Possible Homo sapiens genes, matched automatically to the figure's text: YWHAQ, FOXO3, PIK3CA, PIK3CB, PIK3CD, PIK3CG, PIK3R3, PIK3R4, PIK3R5, PIK3R6, PIK3R1, PIK3R2, AKT1, AKT2, AKT3, NUBP1, TP63, COASY, BAX, BCL2, CASP1, CASP2, CASP4, CASP5, CASP6, CASP8, CASP9, CASP10, CASP12, CASP14, CASP3, CASP7

Caption: Molecular mechanism of NBP on inhibiting OA development. NBP possesses protective effect on human OA chondrocytes from apoptosis by regulating PI3K/AKT/FoxO3a pathway (created with https://biorender.com/).
